Pathway figure: TNF exerts its functions by stimulating two different types of receptors, TNF receptor type 1 (TNFR1) and TNF receptor type 2 (TNFR2), both of which are present in macrophages
Paper: Ingesting Nuts Can Regulate Adipokines Expression in Individuals Living with Overweight and Obesity: A Narrative Review of What Is Known So Far. Stéphani Borges Campos, et al. Nutrients. 2025 Jul;17(13). PMC12251634, F4

Caption: TNF exerts its functions by stimulating two different types of receptors, TNF receptor type 1 (TNFR1) and TNF receptor type 2 (TNFR2), both of which are present in macrophages. These two types of receptors activate distinct and shared signaling pathways, which may act in an interconnected manner. TRAF: tumor necrosis factor receptor-associated factor and NF-κβ: nuclear factor-kappa B
